Automatic matches of the figure's words to Homo sapiens gene names (unchecked): SPHK2, CERS2, SPTLC2, SGMS1, SMPD1, GALC

Caption: Diagram of the sphingolipid metabolism pathway in BV2 microglia. The red arrow indicates the sphingolipid components (blue) and sphingolipid metabolism-related enzymes (brown) that are upregulated or downregulated after Aβ25-35 oligomer induction; the green arrow indicates the sphingolipid components (blue) and sphingolipid metabolism-related enzymes (brown) that are upregulated or downregulated after HLJDD treatment.
Paper: Involvement of Huanglian Jiedu Decoction on Microglia with Abnormal Sphingolipid Metabolism in Alzheimer’s Disease. Yi-Yu Qi, et al. Drug Des Devel Ther. 2022;16:931-950. PMC8979960, F7
Pathway figure: Involvement of Huanglian Jiedu Decoction on Microglia with Abnormal Sphingolipid Metabolism in Alzheimer’s Disease
